theobromine synthase
Rhea reaction RHEA:24604

Enzyme classification: EC 2.1.1.159, theobromine synthase; EC 2.1.1.160, caffeine synthase
Equation: 7-methylxanthine + S-adenosyl-L-methionine = theobromine + S-adenosyl-L-homocysteine + H(+)
Left side:
- 7-methylxanthine: CHEBI:48991; formula C6H6N4O2, charge 0; SMILES Cn1cnc2[nH]c(=O)[nH]c(=O)c21
- S-adenosyl-L-methionine [S-adenosyl-L-methionine zwitterion]: CHEBI:59789; formula C15H23N6O5S, charge 1; SMILES C[S+](CC[C@H]([NH3+])C(=O)[O-])C[C@H]1O[C@@H](n2cnc3c(N)ncnc32)[C@H](O)[C@@H]1O
Right side:
- theobromine: CHEBI:28946; formula C7H8N4O2, charge 0; SMILES Cn1cnc2c1c(=O)[nH]c(=O)n2C
- S-adenosyl-L-homocysteine [S-adenosyl-L-homocysteine zwitterion]: CHEBI:57856; formula C14H20N6O5S, charge 0; SMILES Nc1ncnc2c1ncn2[C@@H]1O[C@H](CSCC[C@H]([NH3+])C(=O)[O-])[C@@H](O)[C@H]1O
- H(+) [hydron]: CHEBI:15378; formula H, charge 1; SMILES [H+]
Reaction SMILES (left to right): CN1C=NC2=C1C(=O)NC(=O)N2.C[S+](CC[C@H]([NH3+])C(=O)[O-])C[C@H]1O[C@@H](N2C=NC3=C2N=CN=C3N)[C@H](O)[C@@H]1O>>CN1C=NC2=C1C(=O)NC(=O)N2C.NC1=NC=NC2=C1N=CN2[C@@H]1O[C@H](CSCC[C@H]([NH3+])C(=O)[O-])[C@@H](O)[C@H]1O.[H+]
Status: approved, chemically balanced.
Gene Ontology function: GO:0102741 caffeine synthase activity
Cross-references: MetaCyc RXN-7598; KEGG R07919

Enzymes curated in Swiss-Prot (22 proteins, 9 organisms):
- Camellia crassicolumna (Evergreen tea): TCS1F, Caffeine synthase 1 (A0A0S2PM92; physiological direction left-to-right; experimental; PMID:26773541)
- Camellia irrawadiensis (Burmese tea): ICS1, 7-methylxanthine methyltransferase ICS1 (Q2HXL9; physiological direction left-to-right; experimental; PMID:16333668)
- Camellia ptilophylla (Cocoa tea): PCS2, Probable 7-methylxanthine methyltransferase PCS2 (Q2HXI5; physiological direction left-to-right; by similarity); PCS1, 7-methylxanthine methyltransferase PCS1 (Q2HXI6; physiological direction left-to-right; experimental; PMID:16333668, PMID:30303011)
- Camellia sinensis (Tea plant) (Thea sinensis): TCS1E, Caffeine synthase 3 (A0A0S2PM82; physiological direction left-to-right; experimental; PMID:26773541); TCS2, Probable caffeine synthase 2 (Q68CM3; physiological direction left-to-right; by similarity); TCS1, 3,7-dimethylxanthine N-methyltransferase TCS1 (Q9FZN8; physiological direction left-to-right; experimental; PMID:10984041, PMID:16333668, PMID:26773541, PMID:30303011)
- Camellia sinensis var. assamica (Assam tea) (Thea assamica): CS, 3,7-dimethylxanthine N-methyltransferase TCS1 (A0A6C0WW38; physiological direction left-to-right; experimental; PMID:32193380); TBS, 3,7-dimethylxanthine N-methyltransferase CkTbS (A0A6C0WX00; physiological direction left-to-right; experimental; PMID:32193380)
- Camellia taliensis (Wild tea) (Thea taliensis): TCS1D, Caffeine synthase 1 (A0A0S2PMA8; physiological direction left-to-right; experimental; PMID:26773541)
- Coffea arabica (Arabian coffee): MXMT2, Monomethylxanthine methyltransferase 2 (Q84PP7; physiological direction left-to-right; experimental; PMID:12527364, PMID:12746542); DXMT1, 3,7-dimethylxanthine N-methyltransferase 1 (Q8H0D2; physiological direction left-to-right; experimental; PMID:12746542); DXMT2, 3,7-dimethylxanthine N-methyltransferase 2 (Q8H0D3; physiological direction left-to-right; experimental; PMID:12527364); MXMT1, Monomethylxanthine methyltransferase 1 (Q9AVJ9; physiological direction left-to-right; experimental; PMID:11108716, PMID:12746542)
- Coffea canephora (Robusta coffee): DXMT, 3,7-dimethylxanthine N-methyltransferase (A4GE70; physiological direction left-to-right; experimental; PMID:17434991); MXMT1, 7-methylxanthine methyltransferase 1 (Q4U5S1; physiological direction left-to-right; by similarity); MXMT2, Monomethylxanthine methyltransferase 2 (Q8RVM0; physiological direction left-to-right; by similarity)
- Theobroma cacao (Cacao) (Cocoa): TCM_042578, Probable 7-methylxanthine methyltransferase 2 (A0A061FKL9; physiological direction left-to-right; by similarity); TCM_042587, Probable 7-methylxanthine methyltransferase 5 (A0A061FKM4; physiological direction left-to-right; by similarity); TCM_042580, Probable 7-methylxanthine methyltransferase 4 (A0A061FLA2; physiological direction left-to-right; by similarity); BTS1, 7-methylxanthine methyltransferase 1 (A0A061FMF5; physiological direction left-to-right; experimental; PMID:16333668); TCM_042584, Probable 7-methylxanthine methyltransferase 3 (A0A061FTC2; physiological direction left-to-right; by similarity)

Literature: PMID:10984041, PMID:11108716, PMID:12527364, PMID:12746542, PMID:16333668
